CadR-PbrR regulon
Pelobacter propionicus DSM 2379, RegPrecise 3

Biological process: Lead resistance; Cadmium resistance
Effector: Lead ion, (Pb2+); Cadmium, ion (Cd2+)
Regulator family: MerR
Regulator locus tag: Ppro_0831
Regulog: CadR-PbrR - Desulfuromonadales
Regulator type: Transcription factor
Regulation mode: activator
Size: 1 genes in 1 operons
Method: comparative genomics reconstruction; positions are relative to the first gene's start codon

Regulated operons:
- cadA. Site: ACCCTGAAGTGGGTACAGGCT at -56 (score 5.1). Genes: cadA (Ppro_0832): Lead, cadmium, zinc and mercury transporting ATPase (EC 3.6.3.3).
